Organism: Rattus norvegicus
Source: iPTMnet
Note: the organism is that of the substrates

Substrates (phosphorylation sites) (1):
- Creb1 (cAMP responsive element binding protein 1): S119 (UniProt); PMID 1646483

Enzyme: RPS6KA5
